CIDEC: pathway-derived functional interactions
Reactome functional interaction network. Organism: Homo sapiens.

CIDEC is acted on by [expression control] NR3C1.
CIDEC is functionally linked, without direction, to [same complex] CIDEA.